MNXR186400: cystinyl aminopeptidase

Reaction: N-Terminal amino acid (MNXM729030) + L-cysteine (MNXM738068) = Peptide-with-N-terminal-Cysteine (MNXM744268) + H2O (WATER)
Mass and charge balanced.
Compounds:
- N-Terminal amino acid (MNXM729030; keggC:C01076), C2H3NO*2, charge 0, SMILES [*]C(=O)[C@H]([*])N
- L-cysteine (MNXM738068; chebi:35235), C3H7NO2S, charge 0, SMILES [NH3+][C@@H](CS)C(=O)[O-]
- Peptide-with-N-terminal-Cysteine (MNXM744268; seedM:cpd36618), C5H8N2O2S*2, charge 0, SMILES [*]C(=O)[C@H]([*])NC(=O)[C@@H]([NH3+])C[S-]
- H2O (WATER; mnx:WATER), H2O, charge 0, SMILES [H]O[H]
EC numbers: 3.4.11.3 (cystinyl aminopeptidase)

The same reaction in each source database:
- ModelSEED rxn45617: H2O + Peptide-with-N-terminal-Cysteine = L-Cysteine + N-Terminal amino acid
